MNXR191605: reaction in the MetaNetX namespace

Reaction: pretenellin B + an oxidized flavin + 2 H2O = pretenellin A + a reduced flavin + O2
Not balanced or not checked.
Compounds:
- pretenellin B (MNXM1100464; metacycM:CPD-17123), C21H23NO4, charge 0, SMILES CCC(C)/C=C(C)/C=C/C(=O)C1=C(O)C(C2=CC=C(O)C=C2)=CNC1=O
- an oxidized flavin (MNXM729100; chebi:60531), C12H8N4O2*, charge -1, SMILES [*]N1C2=CC(C)=C(C)C=C2N=C2C(=O)[N-]C(=O)N=C21
- H2O (WATER; mnx:WATER), H2O, charge 0, SMILES [H]O[H]
- pretenellin A (MNXM1368246; metacycM:CPD-17124), C21H24NO4, charge -1, SMILES CCC(C)/C=C(C)/C=C/C(=O)C1=C([O-])C(CC2=CC=C(O)C=C2)NC1=O
- a reduced flavin (MNXM728238; chebi:62787), C12H11N4O2*, charge 0, SMILES [*]N1C2=CC(C)=C(C)C=C2NC2=C1NC(=O)NC2=O
- O2 (MNXM735438; chebi:15379), O2, charge 0, SMILES O=O
EC numbers: 1.14.19

The same reaction in each source database:
- MetaCyc RXN-15886: pretenellin A + a reduced [NADPH-hemoprotein reductase] + dioxygen + H+ => pretenellin B + an oxidized [NADPH-hemoprotein reductase] + 2 H2O
